Class: enzyme

Ligands:
- AZD7687 (inhibitor, inhibition; pIC50 7.1; human; PMID 23116186)
- PF-04620110 (inhibitor, inhibition; pIC50 7.7; human; PMID 24900321)
- T863 (inhibitor, inhibition; pIC50 7.8; human; PMID 19256504)
- compound 23n [PMID: 24900877] (inhibitor, inhibition; pIC50 7.2; human; PMID 24900877)
- compound 5B [PMID: 25349648] (inhibitor, inhibition; pIC50 8.4; human; PMID 25349648)

Target: diacylglycerol O-acyltransferase 1
Family: Acyltransferases
Genes: human DGAT1; mouse Dgat1; rat Dgat1